Organism: Pseudomonas aeruginosa PAO1
Source: PAMDB

## Proteins
probable ATP-binding component of ABC transporter (PA2350); S-adenosylmethionine decarboxylase proenzyme (speD, PA0654); S-adenosylmethionine synthase (metK, PA0546)

## Metabolites
Adenosine diphosphate; Putrescine; Coenzyme A; Phosphate; Carbon dioxide; Water; Pyrophosphate; Adenine; Hydrogen Ion; Adenosine triphosphate; L-Methionine; S-Adenosylmethioninamine; S-Adenosylmethionine; Acetyl-CoA; Spermidine

Pathway: S-adenosyl-L-methionine biosynthesis